Relations of Homo sapiens EIF2A in Comparative Toxicogenomics Database, through Pathway Commons
This database curates links between chemicals and genes. Its gene-to-gene pairs are inferred by rule, often only because both genes are linked to the same chemical, so the cited papers may not show a direct effect.

EIF2A controls expression of ATF4.
EIF2A has its expression controlled by FGF2 [PMID 37664457]; TRPV1 [PMID 17332266].
EIF2A has its state changed by AR [PMID 23405127]; EIF2AK2 [PMID 16431927]; FADD [PMID 18787411]; FAS [PMID 18787411]; HSPA5 [PMID 16204082]; IFNA2 [PMID 19664635]; TRPV1 [PMID 17332266].
EIF2A is affected by (R,R,R)-alpha-tocopherol [PMID 20686688]; 15-acetyldeoxynivalenol [PMID 20682335]; 17beta-hydroxy-5alpha-androstan-3-one [PMID 23405127]; 2,2',4,4'-Tetrabromodiphenyl ether [PMID 31675489]; 3-acetyldeoxynivalenol [PMID 20682335]; 4-hydroxynon-2-enal [PMID 19041636]; 4-hydroxyphenyl retinamide [PMID 17353921]; 4-phenylbutyric acid [PMID 31364909]; Arsenic Trioxide [PMID 19176121]; Bisphenol B [PMID 34186270]; Calcimycin [PMID 19428936]; Delta(9)-tetrahydrocannabinol [PMID 18454173]; FR900359 [PMID 37730182]; Fusarenone X [PMID 20682335]; L-serine [PMID 29098664]; Lipstatin [PMID 20577697]; Manganese [PMID 21477646]; Niflumic acid [PMID 21067863]; Nivalenol [PMID 20682335]; Resveratrol [PMID 23557933]; acetic acid [2-[[(5-nitro-2-thiazolyl)amino]-oxomethyl]phenyl] ester [PMID 19664635]; aflatoxin B1 [PMID 27153756]; all-trans-retinoic acid [PMID 15498508, 16604517, 33167477]; amiodarone [PMID 21292685, 28962527]; aristolochic acid A [PMID 33212167].
EIF2A is affected by arsenite(3-) [PMID 15684421, 20589738, 22959463]; atrazine [PMID 22378314]; bepridil [PMID 21292685]; bis(2-chloroethyl) sulfide [PMID 19845377]; bisphenol A [PMID 30903817, 37567409]; bisphenol F [PMID 34186270]; borrelidin [PMID 26271225]; bortezomib [PMID 18641367]; caffeine [PMID 35688186]; capsaicin [PMID 18533110, 19285962]; carbamazepine [PMID 24752500]; cerulenin [PMID 17283163]; chloropicrin [PMID 26352163]; cibenzoline [PMID 21292685]; ciglitazone [PMID 21067863]; cisplatin [PMID 30871063]; clotrimazole [PMID 23405127]; coumarin [PMID 35688186]; cycloheximide [PMID 17283163, 36027945]; cyclosporin A [PMID 20106945, 25562108, 27989131]; deoxynivalenol [PMID 20682335, 37442268]; diclofenac [PMID 24752500]; dicrotophos [PMID 28302478]; doxorubicin [PMID 16298333, 29803840]; formaldehyde [PMID 24140967].
EIF2A is affected by ivermectin [PMID 32959892]; nefazodone [PMID 27613715]; nelfinavir [PMID 19106637]; nonivamide [PMID 17332266]; ochratoxin A [PMID 36058351]; orlistat [PMID 17283163, 20577697]; ouabain [PMID 31436044]; paracetamol [PMID 22230336, 33387578]; paraquat [PMID 20929985]; platycodin D [PMID 22784044]; psoralen [PMID 31364909]; pterostilbene [PMID 25341683]; quercetin [PMID 19428936, 35688186]; ribonucleotide; salubrinal [PMID 17332266, 17418795, 17464326, 18305250, 18684481, 20071420 and 5 more]; sodium arsenite [PMID 12606582, 16951406, 19171178, 28595984, 30528433, 33939924 and 2 more]; sorafenib [PMID 17548474, 18787411, 19366808]; sunitinib [PMID 31533062]; tamibarotene [PMID 15498508]; thapsigargin [PMID 12606582, 16298333, 17283163, 17353921, 19285962, 19428936 and 2 more]; tunicamycin [PMID 20015086, 22378314, 22959463]; valproic acid [PMID 23179753, 25979313, 27188386, 29154799]; vorinostat [PMID 18787411, 19280190, 20962572]; withaferin A [PMID 21266191].
EIF2A is in a complex with CAPRIN1.